glyoxylate cycle
Organism: Saccharomyces cerevisiae S288C
Type: Gene Ontology causal activity model

Activities in causal order:
1. malate synthase activity, enabled by DAL7 [GO_REF:0000123]
   water + glyoxylate + acetyl-CoA(4-) => hydron + (S)-malate(2-) + coenzyme A(4-) [GO_REF:0000123]
   occurs in: cytosol [GO_REF:0000123]
   part of: glyoxylate cycle [GO_REF:0000123]
   provides input for step 4 (MDH2 L-malate dehydrogenase (NAD+) activity) [GO_REF:0000123]; step 3 (MDH3 L-malate dehydrogenase (NAD+) activity) [GO_REF:0000123]
2. malate synthase activity, enabled by MLS1 [GO_REF:0000123]
   glyoxylate + acetyl-CoA(4-) + water => (S)-malate(2-) + coenzyme A(4-) + hydron [GO_REF:0000123]
   occurs in: cytosol [GO_REF:0000123]
   part of: glyoxylate cycle [GO_REF:0000123]
   provides input for step 4 (MDH2 L-malate dehydrogenase (NAD+) activity) [GO_REF:0000123]; step 3 (MDH3 L-malate dehydrogenase (NAD+) activity) [GO_REF:0000123]
3. L-malate dehydrogenase (NAD+) activity, enabled by MDH3 [GO_REF:0000123]
   (S)-malate(2-) + NAD(1-) => oxaloacetate(2-) + hydron + NADH(2-) [GO_REF:0000123]
   occurs in: cytosol [GO_REF:0000123]
   part of: glyoxylate cycle [GO_REF:0000123]
   provides input for step 5 (CIT2 citrate synthase activity) [GO_REF:0000123]
4. L-malate dehydrogenase (NAD+) activity, enabled by MDH2 [GO_REF:0000123]
   (S)-malate(2-) + NAD(1-) => hydron + oxaloacetate(2-) + NADH(2-) [GO_REF:0000123]
   occurs in: cytosol [GO_REF:0000123]
   part of: glyoxylate cycle [GO_REF:0000123]
   provides input for step 5 (CIT2 citrate synthase activity) [GO_REF:0000123]
5. citrate synthase activity, enabled by CIT2 [GO_REF:0000123]
   water + oxaloacetate(2-) + acetyl-CoA(4-) => hydron + citrate(3-) + coenzyme A(4-) [GO_REF:0000123]
   occurs in: cytosol [GO_REF:0000123]
   part of: glyoxylate cycle [GO_REF:0000123]
   provides input for step 7 (ACO1 aconitate hydratase activity) [GO_REF:0000123]; step 6 (ACO2 aconitate hydratase activity) [GO_REF:0000123]
6. aconitate hydratase activity, enabled by ACO2 [GO_REF:0000123]
   citrate(3-) => cis-aconitate(3-) + water [GO_REF:0000123]
   occurs in: cytosol [GO_REF:0000123]
   part of: glyoxylate cycle [GO_REF:0000123]
   provides input for step 8 (ACO1 aconitate hydratase activity) [GO_REF:0000123]
7. aconitate hydratase activity, enabled by ACO1 [GO_REF:0000123]
   citrate(3-) => water + cis-aconitate(3-) [GO_REF:0000123]
   occurs in: cytosol [GO_REF:0000123]
   part of: glyoxylate cycle [GO_REF:0000123]
   provides input for step 8 (ACO1 aconitate hydratase activity) [GO_REF:0000123]
8. aconitate hydratase activity, enabled by ACO1 [GO_REF:0000123]
   water + cis-aconitate(3-) => D-threo-isocitrate(3-) [GO_REF:0000123]
   occurs in: cytosol [GO_REF:0000123]
   part of: glyoxylate cycle [GO_REF:0000123]
   provides input for step 9 (ICL1 isocitrate lyase activity) [GO_REF:0000123]
9. isocitrate lyase activity, enabled by ICL1 [GO_REF:0000123]
   D-threo-isocitrate(3-) => succinate(2-) + glyoxylate [GO_REF:0000123]
   occurs in: cytosol [GO_REF:0000123]
   part of: glyoxylate cycle [GO_REF:0000123]
   provides input for step 1 (DAL7 malate synthase activity) [GO_REF:0000123]; step 2 (MLS1 malate synthase activity) [GO_REF:0000123]

Gene products: ACO1, ACO2, CIT2, DAL7, ICL1, MDH2, MDH3, MLS1